# Mitochondrial Carrier (MC)
Organism: Homo sapiens
Source: TCDB, family

Members (52):
- MTCH1, MTCH2, SLC25A1, SLC25A10, SLC25A11, SLC25A12, SLC25A13, SLC25A14, SLC25A15, SLC25A16, SLC25A17, SLC25A18, SLC25A19, SLC25A2, SLC25A20, SLC25A21, SLC25A22, SLC25A23, SLC25A24, SLC25A25, SLC25A26, SLC25A27, SLC25A28, SLC25A29, SLC25A3, SLC25A30, SLC25A31, SLC25A32, SLC25A33, SLC25A34, SLC25A35, SLC25A36, SLC25A37, SLC25A38, SLC25A39, SLC25A4, SLC25A40, SLC25A41, SLC25A42, SLC25A43, SLC25A44, SLC25A45, SLC25A46, SLC25A47, SLC25A48, SLC25A5, SLC25A51, SLC25A52, SLC25A6, UCP1
- UCP2, UCP3